# Bushirichuto
KEGG drug D07038
Also called: Bushininjinto

Properties:
- Component: Ginseng, Glycyrrhiza, (Atractylodes rhizome | Atractylodes lancea rhizome), Processed ginger, Processed aconite root

Efficacy:
- Stomachic

Classification:
- Therapeutic category of drugs in Japan > 5  Crude drugs and Chinese medicine formulations > 52  Traditional Chinese medicines > 520  Traditional Chinese medicines > 5200  Traditional Chinese medicines
- Risk category of Japanese OTC drugs > Second-class OTC drugs > TCM formulas > Bushirichuto
- Traditional Chinese Medicine in Japan > Formulas > Formulas for stomach > Antidiarrheal and antiemetic formulas
- Traditional Chinese Medicine in Japan > Formulas > Formulas for warming the interior > Formulas for warming the interior

Comment:
- Therapeutic category: 5200
- Product: D07038<JP>

Cross-references:
- PubChem: 51091380
